IRC21 (SGD:S000004677)
GO-CAM causal activity model. Organism: Saccharomyces cerevisiae S288C.

Annotated activities:
- IRC21 acts in DNA damage response [genetic interaction: PMID 23273983]
- IRC21 has no recorded molecular function [no data found: GO_REF:0000015]
- IRC21 acts in response to xenobiotic stimulus [high throughput mutant phenotypic: PMID 16121259]
Other statements:
- IRC21 (located in cytoplasm) [high throughput direct assay: PMID 14562095]